# ariadne-1
KEGG ortholog K11968
Symbol: ARIH1
EC: 2.3.2.31

## Pathways
  Mitophagy - animal (map04137)

## Functional classification
  KEGG Orthology (KO) > Brite Hierarchies > Protein families: genetic information processing > Ubiquitin system
  Enzymes > 2. Transferases > 2.3  Acyltransferases > 2.3.2  Aminoacyltransferases > 2.3.2.31  RBR-type E3 ubiquitin transferase
  Ubiquitin system > Ubiquitin ligases (E3) > Single Ring-finger type E3 > RBR proteins

## Genes in model organisms
  Homo sapiens (human): ARIH1
  Mus musculus (house mouse): Arih1
  Drosophila melanogaster (fruit fly): ari-1
  Caenorhabditis elegans (nematode): ari-1.1
  Saccharomyces cerevisiae (budding yeast): HEL1
  Arabidopsis thaliana (thale cress): ARI12, ARI5, ARI8, ARI2, ARI7, ARI10, ARI9, ARI11, ARI1
  Rattus norvegicus (rat): Arih1
  Danio rerio (zebrafish): arih1, arih1l
  Schizosaccharomyces pombe (fission yeast): dbl4
  Oryza sativa japonica (Japanese rice): 4332164, 4336253

## References
  Capili AD et al. Structure of the C-terminal RING finger from a RING-IBR-RING/TRIAD motif reveals a novel zinc-binding domain distinct from a RING. J Mol Biol 340:1117-29 (2004) doi:10.1016/j.jmb.2004.05.035
